Reaction: H2O + Benzo[a]pyrene-7,8-oxide <-> Benzo[a]pyrene-7,8-diol (SABIO-RK)
Pathways: Metabolism of xenobiotics by cytochrome P450
KEGG Reaction: R07082